Fatty acid metabolism in Streptomyces coeruleorubidus

Class: Lipid metabolism

Member: Acyl carrier protein ScoB, gene scoB, UniProt P0DX15
  Cofactors: pantetheine 4'-phosphate
  Function: Acyl-carrier protein (ACP) involved in the biosynthesis of a unique class of isonitrile lipopeptides (INLPs). Is the dedicated ACP for the loading of activated acyl groups catalyzed by ScoC.
  Evidence for the pathway: curator inference
